Curated chemical-gene interactions, Comparative Toxicogenomics Database
Organism: Rattus norvegicus

The compound results in decreased expression of mRNA:
- Il4, Il6, Tnf (PMID 24361550)

The compound results in decreased secretion of protein:
- Il4, Il6, Tnf (PMID 24361550)

The compound results in decreased degradation of protein:
- Nfkbia (PMID 24361550)

The compound affects the localization of protein:
- Rela (PMID 24361550)

Effects on cell and tissue processes:
- the compound results in decreased histamine secretion by mast cell, in Peritoneal Cavity, Mast Cells, Cells, Cultured (PMID 24361550)
- the compound results in decreased histamine secretion involved in inflammatory response, in Cell Line, Tumor (PMID 24361550)
- the compound affects negative regulation of calcineurin-NFAT signaling cascade, in Cell Line, Tumor (PMID 24361550)
- the compound results in decreased negative regulation of calcium ion transport, in Cell Line, Tumor (PMID 24361550)
- the compound affects negative regulation of cytokine production involved in inflammatory response, in Cell Line, Tumor (PMID 24361550)
- the compound affects negative regulation of mast cell activation, in Cell Line, Tumor (PMID 24361550)
- the compound affects negative regulation of NF-kappaB transcription factor activity, in Cell Line, Tumor (PMID 24361550)

Compound: putranjivain A (MeSH C479122)
